N-((3-(aminomethyl)phenyl)methyl)ethanimidamide
Rattus norvegicus, Comparative Toxicogenomics Database, MeSH C496401

Interactions in context:
- N-((3-(aminomethyl)phenyl)methyl)ethanimidamide inhibits the reaction [Adenosine Triphosphate results in decreased expression of AGTR1A mRNA] (PMID 21464294)
- N-((3-(aminomethyl)phenyl)methyl)ethanimidamide inhibits the reaction [Adenosine Triphosphate results in decreased expression of AGTR1A protein] (PMID 21464294)
- N-((3-(aminomethyl)phenyl)methyl)ethanimidamide inhibits the reaction [Adenosine Triphosphate results in increased expression of NOS2 protein] (PMID 21464294)
- N-((3-(aminomethyl)phenyl)methyl)ethanimidamide inhibits the reaction [Cyclophosphamide results in increased activity of NOS2 protein] (PMID 18296739)
- N-((3-(aminomethyl)phenyl)methyl)ethanimidamide inhibits the reaction [[Lead co-treated with Lipopolysaccharides] results in increased expression of TNF] (PMID 15803060)
- N-((3-(aminomethyl)phenyl)methyl)ethanimidamide inhibits the reaction [TNF protein results in decreased export of Potassium] (PMID 17337591)
